Type: peptide

Targets:
- GLP-1 receptor [Glp1r] (agonist; pEC50 9.4; mouse; PMID 36356832)
- GLP-1 receptor [GLP1R] (agonist; pEC50 9.5; human; PMID 36356832)
- glucagon receptor [GCGR] (agonist; pEC50 9.3; human; PMID 36356832)

Ligand: survodutide